Regulon: HTCS_Ara-1 regulon
Species: Bacteroides eggerthii DSM 20697
Database: RegPrecise 3
Biological process: Arabinan utilization
Effector: Arabinan
Regulator family: [Other]
Regulator locus tag: BACEGG_01541
Regulog: HTCS_Ara-1 - Bacteroidaceae
Regulator type: Transcription factor
Regulation mode: activator
Size: 7 genes in 2 operons
Method: comparative genomics reconstruction; positions are relative to the first gene's start codon

Regulated operons:
- abn2-abf2-GH43. Site: TGTCCACCTTAAAAGGTCATATATCCACCT at -285 (score 7.4). Genes: abn2 (BACEGG_01542): Arabinan endo-1,5-alpha-L-arabinosidase; abf2 (BACEGG_01543): Alpha-N-arabinofuranosidase (EC 3.2.1.55); GH43 (BACEGG_01544): Hypothetical glycoside hydrolase, family 43, similar to arabinosidase.
- susC_Ara-3-susD_Ara-3-BACEGG_01538-abn3. Sites: TCTCTACACTTAAAATTCGTTTATCCACCT at -349 (score 6.4); TATCCACCTCTAAAACCCATTTGTCCACCC at -328 (score 7.3). Genes: susC_Ara-3 (BACEGG_01540): TonB-dependent outer membrane transporter of arabinan oligosaccharides; susD_Ara-3 (BACEGG_01539): Outer membrane polysaccharide binding protein for arabinan oligosaccharides; BACEGG_01538: hypothetical protein; abn3 (BACEGG_01537): Arabinan endo-1,5-alpha-L-arabinosidase.
